CTSD
Type: protein
Organism: Homo sapiens
Identifier: P07339
Protein name: Cathepsin D

Curated causal relations that act on it:
MYCN (N-myc proto-oncogene protein) increases the expression of CTSD by transcriptional regulation (indirect).
  Evidence (PMID 18566016; Homo sapiens): In primary neuroblastomas, high CTSD messenger RNA (mRNA) levels were associated with amplified MYCN, a strong predictive marker of adverse outcome. Chromatin immunoprecipitation and luciferase promoter assays revealed that MYCN protein binds to the CTSD promoter and activates its transcription, suggesting a direct link between deregulated MYCN and CTSD mRNA expression.

NFATC3 (Nuclear factor of activated T-cells, cytoplasmic 3) increases the expression of CTSD by transcriptional regulation (indirect).
  Evidence (PMID 16219765; Homo sapiens): Overexpression of NFAT3 enhanced both ERalpha and ERbeta transcriptional activities in a ligand-independent manner and up-regulated downstream estrogen-responsive genes including pS2 and cathepsin D. Reduction of endogenous NFAT3 with NFAT3 small interfering RNA or overexpression of NFAT3 deletion mutants that lack the ER-binding sites reduced the NFAT3 coactivation of ERalpha and ERbeta.

TFE3 (Transcription factor E3) increases the expression of CTSD by transcriptional regulation (indirect).
  Evidence (PMID 24448649): Overexpression of TFE3 in ARPE-19 cells increased the mRNA abundance of 16 of the 17 genes tested, including those encoding several subunits of the v-ATPase (ATP6V0B1, ATP6V0D1, ATP6V0D2, and ATP6V1C1), lysosomal transmembrane proteins (CD63, CLCN7, CLCN3, LAMP1, and MCOLN1), and lysosomal hydrolases (GAA, GBA, GLA, CTSA, CTSD, CTSF, CTSS, and HEXA) (Fig. 5A). Western blotting confirmed the increase in several lysosomal proteins including LAMP1, RagC (encoded by RRAGC), cathepsin D (encoded by CTSD), and ATP6V1C1 in TFE3-overexpressing cells (fig. S5A).

TFEB (Transcription factor EB) increases the expression of CTSD by transcriptional regulation (indirect).
  Evidence (PMID 19556463; Figure 1): Under aberrant lysosomal storage conditions, TFEB translocated from the cytoplasm to the nucleus, resulting in the activation of its target genes. Expression analysis of lysosomal genes after TFEB overexpression and silencing. Blue bars show the fold change of the mRNA levels of lysosomal genes in TFEB- versus pcDNA3-transfected cells.

TP53 (Cellular tumor antigen p53) increases the expression of CTSD by transcriptional regulation (indirect).
  Evidence (PMID 10029407; Homo sapiens): p53 transcriptionally activates expression of the genes encoding epidermal growth factor receptor, matrix metalloproteinase (MMP)-2, cathepsin D, and thrombospondin-1 but represses expression of the genes encoding basic fibroblast growth factor and multidrug resistance-1.

USF1 (Upstream stimulatory factor 1) increases the expression of CTSD by transcriptional regulation (indirect).
  Evidence (PMID 9731700; Homo sapiens, MCF-7 cell): Overexpression of cathepsin D (CD), a ubiquitous lysosomal protease, is closely associated with a poor clinical outcome for patients with breast cancer. Estrogen greatly induces transcription of the CD gene in estrogen receptor (ER)-positive breast cancer cells. These experiments suggest a model for ER stimulation of the CD promoter in which recruitment of USF-1/2 to the promoter is required for activation of transcription.

USF2 (Upstream stimulatory factor 2) increases the expression of CTSD by transcriptional regulation (indirect).
  Evidence (PMID 9731700; Homo sapiens, MCF-7 cell): Overexpression of cathepsin D (CD), a ubiquitous lysosomal protease, is closely associated with a poor clinical outcome for patients with breast cancer. Estrogen greatly induces transcription of the CD gene in estrogen receptor (ER)-positive breast cancer cells. These experiments suggest a model for ER stimulation of the CD promoter in which recruitment of USF-1/2 to the promoter is required for activation of transcription.

BRCA1 (Breast cancer type 1 susceptibility protein) represses the expression of CTSD by transcriptional regulation (indirect).
  Evidence (PMID 11244506; Homo sapiens, breast cancer cell): BRCA1 blocked the expression of two endogenous estrogen-regulated gene products in human breast cancer cells: pS2 and cathepsin D.

F2RL1 (Proteinase-activated receptor 2) represses the expression of CTSD by transcriptional regulation (indirect).
  Evidence (PMID 21072196; Homo sapiens, HEK-293 cell): PAR-2 activation up-regulated four genes more than 5 fold (DUSP6, WWOX, AREG, SERPINB2) and down-regulated another six genes more than 3 fold (TXNIP, RARG, ITGB4, CTSD, MSC and TM4SF15).